Automatic matches of the figure's words to Homo sapiens gene names (unchecked): ITGB6, TGFB1, LTBP1, THBS1, TGFBR3, ENG, INHBA, FST, BMP4, NOG, TGFBR2, TGFBR1, SPP1, RUNX2, FKBP1A, BAMBI, RUNX3, SMAD2, SMAD1, SMAD5, SMAD3, WNT11, SMAD9, LIF, JAK1, STAT3, SMAD6, MAPK9, JUN, SMAD4, TNF, SMAD7, FOXH1, IFNG, MAPK3, NFKB1, CREBBP, EGF, SERPINE1, SKIL, FOS, SKI
Automatic matches of the figure's words to Mus musculus gene names (unchecked): Itgb6, Tgfb1, Thbs1, Tgfbr3, Eng, Inhba, Fst, Bmp4, Nog, Tgfbr2, Tgfbr1, Spp1, Runx2, Fkbp1a, Bambi, Runx3, Smad2, Smad1, Smad5, Smad3, Wnt11, Smad9, Lif, Jak1, Stat3, Smad6, Mapk9, Jun, Smad4, Tnf, Smad7, Foxh1, Ifng, Mapk3, Nfkb1, Crebbp, Egf, Serpine1, Skil, Fos, Ski

Caption: Transforming growth factor β (TGF-β) signaling pathway in hypothermia. Fos, which is the most upregulated gene, is found in this pathway.
Paper: DNA Microarray Analysis of the Mouse Adrenal Gland for the Detection of Hypothermia Biomarkers: Potential Usefulness for Forensic Investigation. Masataka Takamiya, et al. Ther Hypothermia Temp Manag. 2013 Jun;3(2):63-73. PMC3684135, F1
Pathway figure: Transforming growth factor B (TGFB) signaling pathway in hypothermia
